Curated chemical-gene interactions, Comparative Toxicogenomics Database
Organism: Cavia porcellus

Effects on cell and tissue processes:
- the compound inhibits the reaction [Carbachol results in increased positive regulation of smooth muscle contraction], in Trachea (PMID 27084847)
- the compound inhibits the reaction [Histamine results in increased positive regulation of smooth muscle contraction], in Bronchi (PMID 27084847)
- Indomethacin inhibits the reaction [the compound inhibits the reaction [Carbachol results in increased positive regulation of smooth muscle contraction]], in Trachea (PMID 27084847)

Compound: Imiquimod (MeSH D000077271)
